Curated chemical-gene interactions, Comparative Toxicogenomics Database
Organism: Homo sapiens

The compound binds to protein:
- CYSLTR1 (PMID 10825389)

Interactions in context:
- the compound inhibits the reaction [ABCC1 protein mutant form results in increased transport of estradiol-17 beta-glucuronide] (PMID 18336795)
- the compound inhibits the reaction [ABCC1 protein results in increased transport of estradiol-17 beta-glucuronide] (PMID 18336795)
- the compound binds to and results in decreased activity of CYSLTR1 protein (PMID 10851239, 11093801, 18651869)
- the compound binds to and results in increased activity of CYSLTR1 protein (PMID 14718577)
- the compound inhibits the reaction [Leukotriene D4 binds to and results in increased activity of CYSLTR1 protein] (PMID 14718577)
- the compound inhibits the reaction [[Leukotriene D4 binds to and results in increased activity of CYSLTR1 protein] which results in increased abundance of Calcium] (PMID 11093801)
- the compound inhibits the reaction [Leukotriene D4 binds to CYSLTR1 protein] (PMID 10825389)
- the compound binds to and results in decreased activity of CYSLTR2 protein (PMID 10851239, 18651869)
- the compound binds to and results in increased activity of CYSLTR2 protein (PMID 11093801)
- the compound inhibits the reaction [[Leukotriene D4 binds to and results in increased activity of CYSLTR2 protein] which results in increased abundance of Calcium] (PMID 11093801)
- the compound inhibits the reaction [Leukotriene D4 results in increased secretion of [IL12A protein binds to IL12B protein]] (PMID 19118273)
- the compound inhibits the reaction [Leukotriene D4 results in increased secretion of IL6 protein] (PMID 19118273)
- the compound inhibits the reaction [Leukotriene D4 results in increased secretion of TNF protein] (PMID 19118273)

Compound: BAY u9773 (MeSH C071435)
